Key signaling pathways that regulate activity-dependent translation initiation in neurons
Translational Control in Synaptic Plasticity and Cognitive Dysfunction. Shelly A. Buffington, et al. Annu Rev Neurosci. ;37:17-38. PMC4721605, Figure 2

The key signaling pathways that regulate activity-dependent translation initiation in neurons. (a) Synaptic activity triggers dephosphorylation of initiation factor eIF2α by either activation of eIF2α-specific phosphatase complexes or inhibition of the eIF2α kinases. Dephosphorylation of eIF2α is both sufficient and necessary to induce L-LTP and LTM formation. In glutamatergic neurons, phosphorylation of eIF2α promotes translation of ATF4, a CREB repressor. PKR-mediated phosphorylation of eIF2α in GABAergic neurons negatively regulates translation of the inflammatory cytokine IFN-γ, thus promoting GABA release and maintaining low network rhythmicity in the absence of significant stimulatory inputs. (b) Cap-dependent translation is mediated through mTORC1-dependent phosphorylation of its primary downstream effectors, the 4E-BPs and S6Ks. mTORC1 activity is driven by excitatory synaptic inputs, in addition to other cellular signals, that engage the PI3K/Akt signaling pathway. (c) Calcium influx following NMDAR activation triggers degradation of Paip2 by calcium-activated calpains, thus releasing PABP to bind eIF4G. The eIF4G-PABP complex then contributes to mRNA circularization by directly bridging the elongated 3′ poly(A) tail to the eIF4F complex at the 5′ cap. Cap-dependent translation is initiated upon subsequent recruitment of the 40S and 60S ribosomal complexes. Abbreviations: GADD34, growth arrest and DNA damage-inducible protein; CReP, constitutive reverter of eIF2α phosphorylation; CREB, cAMP response element-binding protein; PI3K, phosphatidylinositide 3-kinase; PDK1, phosphoinositide-dependent kinase-1.

Possible Homo sapiens genes, matched automatically to the figure's text: IGF1, PTEN, CPE, PARN, EIF4E, PDK1, TSC1, TSC2, PAIP2, EIF2A, RHEB, EIF4B, ATF4
